methyl-Co(III)-[methanol-specific corrinoid protein] (cpd43203) in ModelSEED biochemistry

Formed in:
- H+ + Methanol + Co(I)-[methanol-specific corrinoid protein] <=> H2O + methyl-Co(III)-[methanol-specific corrinoid protein] (rxn52039)
Consumed in:
- CoM + methyl-Co(III)-[methanol-specific corrinoid protein] <=> H+ + Methyl CoM + Co(I)-[methanol-specific corrinoid protein] (rxn52040)